Görlich2003_RanGTP_gradient (BioModels BIOMD0000000192)

Organism: Homo sapiens
Publication: PMID 12606574
Annotated as: GO:0008536, Reactome REACT_9507

This model represents a concentration gradient of RanGTP across the nuclear envelope. This gradient is generated by distribution of regulators of RanGTPase. We have taken a log linear plot of graphs generated by GENESIS and compared with the experimental graphs.

Compartments: nucleus (size 1.2e-11) GO:0005634; cytoplasm (size 1.8e-11) GO:0005737

Species
- RanGDP_nuc [nucleus]: initial 0; UniProt P62826 RAN; KEGG C00035
- RCC1_RanGDP [nucleus]: initial 0; CHEBI:17552; UniProt P18754 RCC1; UniProt P62826 RAN; KEGG C00035
- GDP [nucleus]: initial 1.6; fixed; CHEBI:17552; KEGG C00035
- RCC1 [nucleus]: initial 0.7; Ensembl ENSG00000180198; UniProt P18754 RCC1
- RCC1_RanGTP [nucleus]: initial 0; CHEBI:15996; UniProt P62826 RAN; UniProt P18754 RCC1; KEGG C00044
- RCC1_Ran [nucleus]: initial 0; UniProt P18754 RCC1; UniProt P62826 RAN
- GTP [nucleus]: initial 500; fixed; CHEBI:15996; KEGG C00044
- RanGTP_nuc [nucleus]: initial 0; UniProt P62826 RAN; KEGG C00044
- RanGAP [cytoplasm]: initial 0.7; InterPro IPR000331; UniProt P46060 RANGAP1
- RanBP1 [cytoplasm]: initial 2; InterPro IPR000156; UniProt P43487 RANBP1
- RanGTP_cy [cytoplasm]: initial 0; UniProt P62826 RAN; KEGG C00044
- RanGTP_RanBP1 [cytoplasm]: initial 0; UniProt P62826 RAN; UniProt P43487 RANBP1; KEGG C00044
- RanGDP_cy [cytoplasm]: initial 5; UniProt P62826 RAN; KEGG C00035

Reactions
1. RCC1_binding: RanGDP_nuc [nucleus] + RCC1 [nucleus] <=> RCC1_RanGDP [nucleus]
   rate = nucleus * (r1 * RanGDP_nuc * RCC1 - r8 * RCC1_RanGDP)
   with r1 = 74 pmicroMpsec, r8 = 55 psec
   GO:0006461
2. GDP_dissociation: RCC1_RanGDP [nucleus] <=> RCC1_Ran [nucleus] + GDP [nucleus]
   rate = nucleus * (r2 * RCC1_RanGDP - r7 * RCC1_Ran * GDP)
   with r2 = 21 psec, r7 = 11 pmicroMpsec
   GO:0005087
3. GTP_binding: RCC1_Ran [nucleus] + GTP [nucleus] <=> RCC1_RanGTP [nucleus]
   rate = nucleus * (r3 * RCC1_Ran * GTP - r6 * RCC1_RanGTP)
   with r3 = 0.6 pmicroMpsec, r6 = 19 psec
   GO:0005525
4. RanGTP_release: RCC1_RanGTP [nucleus] <=> RanGTP_nuc [nucleus] + RCC1 [nucleus]
   rate = nucleus * (r4 * RCC1_RanGTP - r5 * RanGTP_nuc * RCC1)
   with r4 = 55 psec, r5 = 100 pmicroMpsec
   GO:0043241
5. Cytoplasmic_transfer: RanGTP_nuc [nucleus] <=> RanGTP_cy [cytoplasm]
   rate = kpermRanGTP * nucleus * (RanGTP_nuc - RanGTP_cy)
   with kpermRanGTP = 0.03 psec
   GO:0006913
6. Nucleoplasmic_transfer: RanGDP_nuc [nucleus] <=> RanGDP_cy [cytoplasm]
   rate = kpermRanGDP * nucleus * (RanGDP_nuc - RanGDP_cy)
   with kpermRanGDP = 0.12 psec
   GO:0006913
7. RanGTP_binding: RanGTP_cy [cytoplasm] + RanBP1 [cytoplasm] <=> RanGTP_RanBP1 [cytoplasm]
   rate = (kon * RanGTP_cy * RanBP1 - koff * RanGTP_RanBP1) * cytoplasm
   with kon = 0.3 pmicroMpsec, koff = 0.0004 psec
   GO:0006461
8. RanBP1_RanGDP: RanGTP_RanBP1 [cytoplasm] <=> RanGDP_cy [cytoplasm] + RanBP1 [cytoplasm]
   modifier: RanGAP [cytoplasm] (raises the rate)
   rate = cytoplasm * kcat * RanGTP_RanBP1 * RanGAP / (RanGTP_RanBP1 + Km)
   with kcat = 10.8 psec, Km = 0.1 microM
   GO:0043241
9. RanGAP_RanGDP: RanGTP_cy [cytoplasm] <=> RanGDP_cy [cytoplasm]
   modifier: RanGAP [cytoplasm] (raises the rate)
   rate = cytoplasm * kcat_GAP * RanGTP_cy * RanGAP / (Km_GAP + RanGTP_cy)
   with kcat_GAP (kcat) = 10.6 psec, Km_GAP (Km) = 0.7 microM
   GO:0032860